Organism: Homo sapiens
Location: Nucleus; Cytoplasm
General function: Involved in guanyl-nucleotide exchange factor activity
Specific function: May regulate the intracellular trafficking of RAN. In cardiac cells seems to regulate the cell surface localization of SCN5A
Domains: Mog1 (PF04603)

## Associated metabolites
Guanosine triphosphate

## References
PMID 14702039, PMID 15489334, PMID 17974005, PMID 11042152, PMID 11290418, PMID 18184654

Protein: Ran guanine nucleotide release factor (gene RANGRF, UniProt Q9HD47, HMDBP08483, locus 17p13.1); also called Ran-binding protein MOG1, RanGNRF